Organism: Vesicomyosocius okutanii subsp. Calyptogena okutanii (strain HA)

Sub-pathway: chorismate from D-erythrose 4-phosphate and phosphoenolpyruvate
Step 2 of 7: 3-dehydroquinate synthase, gene aroB (COSY_0323), UniProt A5CX62, EC 4.2.3.4
  7-phospho-2-dehydro-3-deoxy-D-arabino-heptonate = 3-dehydroquinate + phosphate [RHEA:21968]
  Cofactors: Co(2+), Zn(2+), NAD(+)
  Location: Cytoplasm
  Function: Catalyzes the conversion of 3-deoxy-D-arabino-heptulosonate 7-phosphate (DAHP) to dehydroquinate (DHQ).
  Evidence for the pathway: by sequence model
Step 3 of 7: 3-dehydroquinate dehydratase, gene aroQ (COSY_0957), UniProt A5CVG7, EC 4.2.1.10
  3-dehydroquinate = 3-dehydroshikimate + H2O [RHEA:21096]
  Function: Catalyzes a trans-dehydration via an enolate intermediate.
  Evidence for the pathway: by sequence model
Step 4 of 7: Shikimate dehydrogenase (NADP(+)), gene aroE (COSY_0405), UniProt A5CWY3, EC 1.1.1.25
  shikimate + NADP(+) = 3-dehydroshikimate + NADPH + H(+) [RHEA:17737]
  Function: Involved in the biosynthesis of the chorismate, which leads to the biosynthesis of aromatic amino acids. Catalyzes the reversible NADPH linked reduction of 3-dehydroshikimate (DHSA) to yield shikimate (SA).
  Evidence for the pathway: by sequence model
Step 6 of 7: 3-phosphoshikimate 1-carboxyvinyltransferase, gene aroA (COSY_0576), UniProt A5CWH5, EC 2.5.1.19
  3-phosphoshikimate + phosphoenolpyruvate => 5-O-(1-carboxyvinyl)-3-phosphoshikimate + phosphate [RHEA:21256]
  Location: Cytoplasm
  Function: Catalyzes the transfer of the enolpyruvyl moiety of phosphoenolpyruvate (PEP) to the 5-hydroxyl of shikimate-3-phosphate (S3P) to produce enolpyruvyl shikimate-3-phosphate and inorganic phosphate.
  Evidence for the pathway: by sequence model
Step 7 of 7: Chorismate synthase, gene aroC (COSY_0399), UniProt A5CX05, EC 4.2.3.5
  5-O-(1-carboxyvinyl)-3-phosphoshikimate = chorismate + phosphate [RHEA:21020]
  Cofactors: FMNH2
  Evidence for the pathway: by sequence model

Pathway: chorismate biosynthesis (metabolic intermediate biosynthesis) in Vesicomyosocius okutanii subsp. Calyptogena okutanii (strain HA).
